Pathway figure: Fatostatin Displays High Anti-Tumor Activity in Prostate Cancer by Blocking SREBP-Regulated Metabolic Pathways and Androgen Receptor Signaling
Paper: Fatostatin Displays High Anti-Tumor Activity in Prostate Cancer by Blocking SREBP-Regulated Metabolic Pathways and Androgen Receptor Signaling. Xiangyan Li, et al. Mol Cancer Ther. ;13(4):855-866. PMC4084917, F7
Possible Homo sapiens genes, matched automatically to the figure's text: FASN, HMGCR, HMGCS1, LDLR, MVD, MVK, AR

Caption: By inhibiting the nuclear translocation and transcriptional activity of SREBPs, fatostatin decreases the expression of SREBP downstream target genes, including FASN, SCD-1, HMGCS1, HMGCR, MVK, MVD and LDLR, and further reduces the levels of intracellular fatty acid and cholesterol. Besides, fatostatin suppresses expression of AR and its target gene PSA. Through the concerted inhibition of lipogenesis, cholesterogenesis and the AR signaling pathway, fatostatin inhibits cell proliferation and induces apoptosis in prostate cancer cells. Reg, regulatory domain; bHLH, basic helix-loop-helix zipper domain; ER, endoplasmic reticulum; SRE, sterol regulatory element.
